Data on one enzyme class from the literature (BRENDA)

Reaction and mechanism:
- a (4R)-4-hydroxysphinganine ceramide + 2 ferrocytochrome b5 + O2 + 2 H+ = a (4R,8E)-4-hydroxysphing-8-enine ceramide + 2 ferricytochrome b5 + 2 H2O ((1)); Borago officinalis [Sperling 2001]
- a (4R)-4-hydroxysphinganine ceramide + 2 ferrocytochrome b5 + O2 + 2 H+ = a (4R,8Z)-4-hydroxysphing-8-enine ceramide + 2 ferricytochrome b5 + 2 H2O ((2)); Borago officinalis [Sperling 2001]

Natural substrates and products:
- the DELTA8-sphingolipid desaturase is able to catalyze desaturation at the C8 position of the long-chain base of sphingolipids in plants. The recombinant enzyme catalyzes the C18-phytosphingenine desaturation to produce 8(Z)- and 8(E)-C18-phytosphingenine; Populus tomentosa [Li 2014b]
- (4R)-4-hydroxysphinganine ceramide + ferrocytochrome b5 + O2 + H+ -> (4R,8E)-4-hydroxysphing-8-enine ceramide + (4R,8Z)-4-hydroxysphing-8-enine ceramide + ferricytochrome b5 + H2O (product: 7:1 product mixture of (4R,8E)- and (4R,8Z)-4-hydroxy-sphing-8-enine ceramide); Helianthus annuus [Beckmann Christop 2002]
- (4R)-4-hydroxysphinganine ceramide + ferrocytochrome b5 + O2 + H+ -> (4R,8E)-4-hydroxysphing-8-enine ceramide + (4R,8Z)-4-hydroxysphing-8-enine ceramide + ferricytochrome b5 + H2O (product: the ratio of trans:cis products is approximately 4:1 for isoform SLD1 and 7:1 for isoform SLD2); Arabidopsis thaliana [Chen 2012]
- (4R)-4-hydroxysphinganine ceramide + ferrocytochrome b5 + O2 + H+ -> (4R,8E)-4-hydroxysphing-8-enine ceramide + ferricytochrome b5 + H2O; Stylosanthes hamata, Helianthus annuus, Brassica rapa, Populus tomentosa, Nicotiana tabacum [Ryan 2007, Habel 2010, Li 2011, Li 2014a, Garcia-Maroto 2007]
- (4R)-4-hydroxysphinganine ceramide + ferrocytochrome b5 + O2 + H+ -> (4R,8E)-4-hydroxysphing-8-enine ceramide + ferricytochrome b5 + H2O (32.5% conversion rate); Ribes nigrum [Song 2014]
- (4R)-4-hydroxysphinganine ceramide + ferrocytochrome b5 + O2 + H+ -> (4R,8E)-4-hydroxysphing-8-enine ceramide + ferricytochrome b5 + H2O (39.8% conversion rate); Borago officinalis [Libisch 2000]
- (4R)-4-hydroxysphinganine ceramide + ferrocytochrome b5 + O2 + H+ -> (4R,8Z)-4-hydroxysphing-8-enine ceramide + ferricytochrome b5 + H2O; Helianthus annuus, Brassica rapa, Populus tomentosa, Nicotiana tabacum [Habel 2010, Li 2011, Li 2014a, Garcia-Maroto 2007]
- (4R)-4-hydroxysphinganine ceramide + ferrocytochrome b5 + O2 + H+ -> (4R,8Z)-4-hydroxysphing-8-enine ceramide + ferricytochrome b5 + H2O (32.5% conversion rate); Ribes nigrum [Song 2014]
- (4R)-4-hydroxysphinganine ceramide + ferrocytochrome b5 + O2 + H+ -> (4R,8Z)-4-hydroxysphing-8-enine ceramide + ferricytochrome b5 + H2O (7.5% conversion rate); Borago officinalis [Libisch 2000]
- (4R)-4-hydroxysphinganine ceramide + ferrocytochrome b5 + O2 + H+ -> (4R,8Z)-4-hydroxysphing-8-enine ceramide + ferricytochrome b5 + H2O (product: the enzyme exhibits preference for (Z)-isomer formation); Stylosanthes hamata [Ryan 2007]
- (E)-sphing-4-enine + ferrocytochrome b5 + O2 + H+ -> (4E,8E)-sphinga-4,8-dienine + ferricytochrome b5 + H2O; Candida albicans, Candida albicans TUA6 [Oura 2008]
- a (4R)-4-hydroxysphinganine ceramide + 2 ferrocytochrome b5 + O2 + 2 H+ -> a (4R,8E)-4-hydroxysphing-8-enine ceramide + 2 ferricytochrome b5 + 2 H2O; Populus tomentosa, Aquilegia vulgaris, Borago officinalis, Vitis vinifera, Glycine max, Cucumis sativus, Brachypodium distachyon, Prunus persica, Carica papaya, Arabidopsis thaliana, Sorghum bicolor, Triticum aestivum, Ricinus communis [Li 2014b, Li 2016]
- a (4R)-4-hydroxysphinganine ceramide + 2 ferrocytochrome b5 + O2 + 2 H+ -> a (4R,8Z)-4-hydroxysphing-8-enine ceramide + 2 ferricytochrome b5 + 2 H2O; Populus tomentosa, Aquilegia vulgaris, Borago officinalis, Vitis vinifera, Glycine max, Cucumis sativus, Brachypodium distachyon, Prunus persica, Carica papaya, Arabidopsis thaliana, Sorghum bicolor, Triticum aestivum, Ricinus communis [Li 2014b, Li 2016]
- C18-phytosphinganine + ferrocytochrome b5 + O2 + H+ -> C18-8-phytosphingenine + ferricytochrome b5 + H2O; Borago officinalis [Sperling 2001]
- C18-phytosphinganine + ferrocytochrome b5 + O2 + H+ -> DELTA8-trans/cis-C18-phytosphingenine + ferricytochrome b5 + H2O; Arabidopsis thaliana, Brassica napus, Helianthus annuus [Sperling 2000]
- C20-phytosphinganine + ferrocytochrome b5 + O2 + H+ -> DELTA8-trans/cis-C-20-phytosphingenine + ferricytochrome b5 + H2O; Helianthus annuus [Sperling 2000]
- C20-phytosphinganine + ferrocytochrome b5 + O2 + H+ -> DELTA8-trans/cis-C20-phytosphingenine + ferricytochrome b5 + H2O; Arabidopsis thaliana, Brassica napus [Sperling 2000]
- phytosphinganine + 2 ferrocytochrome b5 + O2 + 2 H+ -> (4R,8E)-4-hydroxy-8-sphingenine + 2 ferricytochrome b5 + 2 H2O; Helianthus annuus [Beckmann Christop 2002]
- phytosphinganine + 2 ferrocytochrome b5 + O2 + 2 H+ -> (4R,8Z)-4-hydroxy-8-sphingenine + 2 ferricytochrome b5 + 2 H2O (product: (2)); Helianthus annuus [Beckmann Christop 2002]
- sphinganine + ferrocytochrome b5 + O2 + H+ -> 8-sphingenine + ferricytochrome b5 + H2O; Borago officinalis [Sperling 2001]
- sphinganine ceramide + ferrocytochrome b5 + O2 + H+ -> 8-sphingenine ceramide + ferricytochrome b5 + H2O; Arabidopsis thaliana [Chen 2012]

Substrates and products:
- isozyme PtD8A preferably forms (8E)-products, ratio 8(Z):8(E) is 0.25; Populus tomentosa [Li 2014b]
- isozyme PtD8B preferably forms (8E)-products, ratio 8(Z):8(E) is 0.17; Populus tomentosa [Li 2014b]
- isozyme PtD8C preferably forms (8Z)-products, ratio 8(Z):8(E) is 12.71; Populus tomentosa [Li 2014b]
- no activity with palmitoleic acid, linoleic acid, and alpha-linolenic acid; Borago officinalis [Libisch 2000]
- the enzyme has no DELTA6-desaturase activity; Ribes nigrum [Song 2014]
- the enzyme lacks DELTA6-desaturase activity; Nicotiana tabacum [Garcia-Maroto 2007]
- the recombinant enzyme is a functional DELTA8-sphingolipid desaturase, which catalyzes different ratios of two products, namely, (8Z)- and (8E)-C18-phytosphingenine; Aquilegia vulgaris, Borago officinalis, Populus tomentosa, Vitis vinifera, Glycine max, Cucumis sativus, Brachypodium distachyon, Prunus persica, Carica papaya, Arabidopsis thaliana, Sorghum bicolor, Triticum aestivum, Ricinus communis [Li 2016]
- fluorinated phytosphinganine + ferrocytochrome b5 + O2 + H+ -> ? (the presence of a fluorine atom at the position of the initial hydrogen removal C8-HR leads to a complete suppression of the desaturation reaction, while replacement of C8-HS with fluorine generates a mixture of mainly (Z)- and trace amounts of (E)-fluoroolefine); Helianthus annuus [Habel 2010]
- phytosphinganine + 2 ferrocytochrome b5 + O2 + 2 H+ -> (4R,8E)-4-hydroxy-8-sphingenine + 2 ferricytochrome b5 + 2 H2O (the enzyme expressed in Saccharomyces cerevisiae converts 4-hydroxy-sphinganine (phytosphinganine) into a 7:1 mixture of (4R,8E)- and (4R,8Z)-4-hydroxy-8-sphingenine. Both desaturation steps leading to either the 8E or the 8Z isomer of 4-hydroxy-8-sphingenine involved the syn elimination of two vicinal hydrogen atoms); Helianthus annuus [Beckmann Christop 2002]
- phytosphinganine + 2 ferrocytochrome b5 + O2 + 2 H+ -> (4R,8Z)-4-hydroxy-8-sphingenine + 2 ferricytochrome b5 + 2 H2O (the enzyme expressed in Saccharomyces cerevisiae converts 4-hydroxy-sphinganine (phytosphinganine) into a 7:1 mixture of (4R,8E)- and (4R,8Z)-4-hydroxy-8-sphingenine. Both desaturation steps leading to either the 8E or the 8Z isomer of 4-hydroxy-8-sphingenine involved the syn elimination of two vicinal hydrogen atoms; product: (2)); Helianthus annuus [Beckmann Christop 2002]

Cofactors:
- cytochrome b5; Borago officinalis, Arabidopsis thaliana, Brassica napus, Helianthus annuus, Stylosanthes hamata, Brassica rapa, Ribes nigrum, Populus tomentosa, Nicotiana tabacum, Aquilegia vulgaris, Vitis vinifera, Glycine max, Cucumis sativus, Brachypodium distachyon, Prunus persica, Carica papaya, Sorghum bicolor, Triticum aestivum, Ricinus communis [Sperling 2001, Libisch 2000, Sperling 2000, Beckmann Christop 2002, Ryan 2007, Habel 2010, Li 2011, Song 2014, Li 2014a, Chen 2012, Garcia-Maroto 2007, Li 2014b, Li 2016]

Function:
- evolution (a phylogenic tree of the DELTA8-sphingolipid desaturase genes from various plants is constructed to study their evolutionary relationships); Aquilegia vulgaris, Borago officinalis, Populus tomentosa, Vitis vinifera, Glycine max, Cucumis sativus, Brachypodium distachyon, Prunus persica, Carica papaya, Arabidopsis thaliana, Sorghum bicolor, Triticum aestivum, Ricinus communis [Li 2016]
- malfunction (enzyme deletion mutants reveal a 50% reduction in glucosylceramide levels and a corresponding increase in glycosylinositolphosphoceramides); Arabidopsis thaliana [Chen 2012]
- malfunction (gene disruption leads to a decreased hyphal growth rate and increased sensitivity against SDS compared with the wild type strain); Candida albicans [Oura 2008]
- physiological function (DELTA8 sphingobase desaturase confer aluminum tolerance in seedlings); Stylosanthes hamata [Ryan 2007]
- physiological function (the DELTA8-sphingolipid desaturase is able to catalyze desaturation at the C8 position of the long-chain base of sphingolipids in plants); Populus tomentosa [Li 2014b]
- physiological function (the enzyme contributes to aluminum tolerance); Populus tomentosa [Li 2014a]

Localisation:
- endoplasmic reticulum; Brassica rapa, Arabidopsis thaliana [Li 2011, Chen 2012]
- membrane; Brassica rapa [Li 2011]

Source tissue:
- PtD8A is expressed in all tissues analyzed. Expression level of PtD8C is clearly much lower than that of PtD8A and PtD8B; Populus tomentosa [Li 2014b]
- PtD8B is expressed in all tissues analyzed. Expression level of PtD8C is clearly much lower than that of PtD8A and PtD8B; Populus tomentosa [Li 2014b]
- PtD8C is not expressed in roots. Expression level of PtD8C is clearly much lower than that of PtD8A and PtD8B; Populus tomentosa [Li 2014b]
- no detectable expression is observed in roots, mature leaves, small flower buds nor in fully developed flowers at anthesis; Nicotiana tabacum [Garcia-Maroto 2007]
- flower (actively growing flower); Nicotiana tabacum [Garcia-Maroto 2007]
- flower (isoform SLD1 and SLD2 are most highly expressed in the flower); Arabidopsis thaliana [Chen 2012]
- fruit; Nicotiana tabacum [Garcia-Maroto 2007]
- fruit (unripe fruit peel); Carica papaya [Li 2016]
- leaf; Populus tomentosa [Li 2014b]
- leaf (higher expression level); Populus tomentosa [Li 2014b]
- leaf (isoform SLD1); Arabidopsis thaliana [Chen 2012]
- leaf (primarily expressed in young leaves); Borago officinalis [Sperling 2001]
- leaf (young); Aquilegia vulgaris, Borago officinalis, Populus tomentosa, Vitis vinifera, Glycine max, Cucumis sativus, Brachypodium distachyon, Prunus persica, Arabidopsis thaliana, Sorghum bicolor, Triticum aestivum, Ricinus communis [Li 2016]
- leaf (young leaf); Nicotiana tabacum [Garcia-Maroto 2007]
- root; Stylosanthes hamata, Populus tomentosa [Ryan 2007, Li 2014b]
- root (isoform SLD1); Arabidopsis thaliana [Chen 2012]
- seed; Nicotiana tabacum [Garcia-Maroto 2007]
- silique (isoform SLD1 and SLD2); Arabidopsis thaliana [Chen 2012]
- stem; Populus tomentosa [Li 2014b]
- stem (higher expression level); Populus tomentosa [Li 2014b]
- stem (isoform SLD1); Arabidopsis thaliana [Chen 2012]

Variants:
- D208R (inactive); Brassica rapa [Li 2011]
- D210R (inactive); Brassica rapa [Li 2011]
- F59R (the mutant shows severely reduced activity compared to the wild type enzyme); Brassica rapa [Li 2011]
- G28R (the mutant shows reduced activity compared to the wild type enzyme); Brassica rapa [Li 2011]
- G368R (inactive); Brassica rapa [Li 2011]
- G52R (the mutant shows wild type activity); Brassica rapa [Li 2011]
- H63R (inactive); Brassica rapa [Li 2011]
- L369A (the mutant shows severely reduced activity compared to the wild type enzyme); Brassica rapa [Li 2011]
- L71R (the mutant shows wild type activity); Brassica rapa [Li 2011]
- N203R (inactive); Brassica rapa [Li 2011]
- Q372H (the mutant shows severely reduced activity compared to the wild type enzyme); Brassica rapa [Li 2011]
- T56R (the mutant shows reduced activity compared to the wild type enzyme); Brassica rapa [Li 2011]
- W190A (the mutant shows severely reduced activity compared to the wild type enzyme); Brassica rapa [Li 2011]
- W345A (the mutant shows severely reduced activity compared to the wild type enzyme); Brassica rapa [Li 2011]
- Y31A (the mutant shows reduced activity compared to the wild type enzyme); Brassica rapa [Li 2011]

Cloning:
- expressed as chimera protein with DELTA6 fatty acid desaturase in Saccharomyces cervisiae; Borago officinalis [Libisch 2000]
- expressed in Saccharomyces cerevisiae; Helianthus annuus, Populus tomentosa [Beckmann Christop 2002, Habel 2010, Li 2014a]
- expressed in Saccharomyces cerevisiae and Arabidopsis thaliana; Stylosanthes hamata [Ryan 2007]
- expressed in Saccharomyces cerevisiae BY4741 cells; Arabidopsis thaliana [Chen 2012]
- expressed in Saccharomyces cerevisiae strain InvSc1; Ribes nigrum [Song 2014]
- expressed in Saccharomyces cerevisiae strain INVScI; Brassica rapa [Li 2011]
- expressed in Saccharomyces cerevisiae strain INVScl mutant sur2DELTA lacking sphinganine C4-hydroxylase; Arabidopsis thaliana, Brassica napus, Helianthus annuus [Sperling 2000]
- expressed in Saccharomyces cerevisiae strain w303-1a; Borago officinalis [Sperling 2001]
- expressed in Saccharomyces cerevisiae strain W303-A1; Nicotiana tabacum [Garcia-Maroto 2007]
- expression of this openreading frame in Saccharomyces cerevisiae results in the formation of DELTA8-trans/cis-phytosphingenines not present in wild-type cells; Borago officinalis [Sperling 2001]
- gene AtD8-1, DNA and amino acid sequence determination and analysis, phylogenetic analysis, recombinant expression in Saccharomyces cerevisiae strain INVSc1; Arabidopsis thaliana [Li 2016]
- gene AtD8-2, DNA and amino acid sequence determination and analysis, phylogenetic analysis, recombinant expression in Saccharomyces cerevisiae strain INVSc1; Arabidopsis thaliana [Li 2016]
- gene AvD8, DNA and amino acid sequence determination and analysis, phylogenetic analysis, recombinant expression in Saccharomyces cerevisiae strain INVSc1; Aquilegia vulgaris [Li 2016]
- gene BdD8, DNA and amino acid sequence determination and analysis, phylogenetic analysis, recombinant expression in Saccharomyces cerevisiae strain INVSc1; Brachypodium distachyon [Li 2016]
- gene BoD8, DNA and amino acid sequence determination and analysis, phylogenetic analysis, recombinant expression in Saccharomyces cerevisiae strain INVSc1; Borago officinalis [Li 2016]
- gene CpD8, DNA and amino acid sequence determination and analysis, phylogenetic analysis, recombinant expression in Saccharomyces cerevisiae strain INVSc1; Carica papaya [Li 2016]
- gene CsD8, DNA and amino acid sequence determination and analysis, phylogenetic analysis, recombinant expression in Saccharomyces cerevisiae strain INVSc1; Cucumis sativus [Li 2016]
- gene GmD8-1, DNA and amino acid sequence determination and analysis, phylogenetic analysis, recombinant expression in Saccharomyces cerevisiae strain INVSc1; Glycine max [Li 2016]
- gene GmD8-2, DNA and amino acid sequence determination and analysis, phylogenetic analysis, recombinant expression in Saccharomyces cerevisiae strain INVSc1; Glycine max [Li 2016]
- gene GmD8-3, DNA and amino acid sequence determination and analysis, phylogenetic analysis, recombinant expression in Saccharomyces cerevisiae strain INVSc1; Glycine max [Li 2016]
- gene PpD8-1, DNA and amino acid sequence determination and analysis, phylogenetic analysis, recombinant expression in Saccharomyces cerevisiae strain INVSc1; Prunus persica [Li 2016]
- gene PpD8-2, DNA and amino acid sequence determination and analysis, phylogenetic analysis, recombinant expression in Saccharomyces cerevisiae strain INVSc1; Prunus persica [Li 2016]
- gene PpD8-3, DNA and amino acid sequence determination and analysis, phylogenetic analysis, recombinant expression in Saccharomyces cerevisiae strain INVSc1; Prunus persica [Li 2016]
- gene PtD8-1, DNA and amino acid sequence determination and analysis, phylogenetic analysis, recombinant expression in Saccharomyces cerevisiae strain INVSc1; Populus tomentosa [Li 2016]
- gene PtD8-2, DNA and amino acid sequence determination and analysis, phylogenetic analysis, recombinant expression in Saccharomyces cerevisiae strain INVSc1; Populus tomentosa [Li 2016]
- gene PtD8-3, DNA and amino acid sequence determination and analysis, phylogenetic analysis, recombinant expression in Saccharomyces cerevisiae strain INVSc1; Populus tomentosa [Li 2016]
- gene PtD8A, sequence comparisons and phylogenetic analysis, semi-quantitative RT-PCR enzyme expression analysis, functional recombinant expression in Saccharomyces cerevisiae strain INVSc1; Populus tomentosa [Li 2014b]
- gene PtD8B, sequence comparisons and phylogenetic analysis, semi-quantitative RT-PCR enzyme expression analysis, functional recombinant expression in Saccharomyces cerevisiae strain INVSc1; Populus tomentosa [Li 2014b]
- gene RcD8, DNA and amino acid sequence determination and analysis, phylogenetic analysis, recombinant expression in Saccharomyces cerevisiae strain INVSc1; Ricinus communis [Li 2016]
- gene SbD8-1, DNA and amino acid sequence determination and analysis, phylogenetic analysis, recombinant expression in Saccharomyces cerevisiae strain INVSc1; Sorghum bicolor [Li 2016]
- gene TaD8-1, DNA and amino acid sequence determination and analysis, phylogenetic analysis, recombinant expression in Saccharomyces cerevisiae strain INVSc1; Triticum aestivum [Li 2016]
- gene TaD8-2, DNA and amino acid sequence determination and analysis, phylogenetic analysis, recombinant expression in Saccharomyces cerevisiae strain INVSc1; Triticum aestivum [Li 2016]
- gene VvD8-1, DNA and amino acid sequence determination and analysis, phylogenetic analysis, recombinant expression in Saccharomyces cerevisiae strain INVSc1; Vitis vinifera [Li 2016]
- gene VvD8-2, DNA and amino acid sequence determination and analysis, phylogenetic analysis, recombinant expression in Saccharomyces cerevisiae strain INVSc1; Vitis vinifera [Li 2016]
- the open reading frame is cloned behind the constitutive ADH1 promotor of the yeast expression vector pVT-U-102 and transformed in Saccharomyces cerevisiae INVSc1; Helianthus annuus [Beckmann Christop 2002]

Purification:
- recombinant functional enzyme from Saccharomyces cerevisiae strain INVSc1; Populus tomentosa [Li 2014b]

Enzyme: EC 1.14.19.29: sphingolipid 8-(E/Z)-desaturase.
Synonyms: 8 fatty acid desaturase, 8-sphingolipid desaturase, D8A, D8D, DELTA8 Des, Delta8 sphingolipid desaturase, DELTA8(E,Z)-sphingolipid desaturase, DELTA8-sphingolipid desaturase, DELTA8-sphingolipid-desaturase, DES8, DXDES, LCB DELTA8 desaturase, SLD, SLD1, SLD2, sphingoid long-chain base DELTA8 desaturase, sphingolipid DELTA8-desaturase
MetaCyc pathways: sphingolipid biosynthesis (plants)
Protein:
- Arabidopsis thaliana, Brassica napus, Candida albicans, Candida albicans TUA6, Helianthus annuus, Ribes nigrum, Populus tomentosa [Sperling 2000, Oura 2008, Habel 2010, Song 2014, Li 2014a, Li 2014b]
- ecotype Col-0; Arabidopsis thaliana [Chen 2012]
- A0A0A0KA29; Cucumis sativus [Li 2016]
- A0A193BIJ7; Carica papaya [Li 2016]
- A7Y7E1; Stylosanthes hamata [Ryan 2007]
- B9RDZ7; Ricinus communis [Li 2016]
- D8A (G9I7G1); Brassica rapa [Li 2011]
- D8B (W8DT12), D8C (W8DT41), D8A (W8DTJ8); Populus tomentosa [Li 2016]
- DXDES (A4GK73) (variety Wisconsin-38); Nicotiana tabacum [Garcia-Maroto 2007]
- I1IPG5; Brachypodium distachyon [Li 2016]
- LOC542825 (Q9ZTU8), W5FYY9; Triticum aestivum [Li 2016]
- PRUPE_2G179200 (M5X146), PRUPE_2G179400 (M5X679), PRUPE_1G411100 (M5XCX6); Prunus persica [Li 2016]
- Q8LLD7; Aquilegia vulgaris [Li 2016]
- sld1 (Q43469); Helianthus annuus [Sperling 2000, Beckmann Christop 2002]
- sld1 (Q9FR82); Borago officinalis [Sperling 2001, Libisch 2000, Li 2016]
- SLD1.1 (I1J5P4), SLD1.3 (I1KXS8), SLD1.5 (I1MXA6); Glycine max [Li 2016]
- SLD2 (Q3EBF7), SLD1 (Q9ZRP7); Arabidopsis thaliana [Li 2016]
- SORBI_3002G175400 (C5XAI0); Sorghum bicolor [Li 2016]
- VitviT2T_004441 (F6H3N5), VitviT2T_023823 (F6I678); Vitis vinifera [Li 2016]
Names used:
- 8 fatty acid desaturase; Borago officinalis [Sperling 2001]
- 8-sphingolipid desaturase; Borago officinalis [Sperling 2001]
- D8A; Brassica rapa, Ribes nigrum, Populus tomentosa [Li 2011, Song 2014, Li 2016]
- D8B; Populus tomentosa [Li 2016]
- D8C; Populus tomentosa [Li 2016]
- D8D; Ribes nigrum [Song 2014]
- DELTA8 Des; Arabidopsis thaliana [Chen 2012]
- Delta8 sphingolipid desaturase; Stylosanthes hamata [Ryan 2007]
- DELTA8(E,Z)-sphingolipid desaturase; Helianthus annuus [Habel 2010]
- Delta8-fatty-acid desaturase 1; Arabidopsis thaliana [Li 2016]
- Delta8-fatty-acid desaturase 2; Arabidopsis thaliana [Li 2016]
- DELTA8-sphingolipid desaturase; Borago officinalis, Arabidopsis thaliana, Brassica napus, Helianthus annuus, Brassica rapa, Ribes nigrum, Populus tomentosa, Aquilegia vulgaris, Vitis vinifera, Glycine max, Cucumis sativus, Brachypodium distachyon, Prunus persica, Carica papaya, Sorghum bicolor, Ricinus communis [Sperling 2001, Libisch 2000, Sperling 2000, Beckmann Christop 2002, Li 2011, Song 2014, Li 2014a, Li 2014b, Li 2016]
- Delta8-sphingolipid desaturase 1; Populus tomentosa, Vitis vinifera, Glycine max, Prunus persica, Triticum aestivum [Li 2016]
- Delta8-sphingolipid desaturase 2; Populus tomentosa, Vitis vinifera, Glycine max, Prunus persica, Triticum aestivum [Li 2016]
- Delta8-sphingolipid desaturase 3; Glycine max, Populus tomentosa, Prunus persica [Li 2016]
- DELTA8-sphingolipid-desaturase; Nicotiana tabacum [Garcia-Maroto 2007]
- DES8; Borago officinalis [Sperling 2001]
- DXDES; Nicotiana tabacum [Garcia-Maroto 2007]
- LCB DELTA8 desaturase; Arabidopsis thaliana [Chen 2012]
- PtD8A; Populus tomentosa [Li 2014b]
- PtD8B; Populus tomentosa [Li 2014b]
- PtD8C; Populus tomentosa [Li 2014b]
- SLD; Candida albicans [Oura 2008]
- SLD1 (isoform); Arabidopsis thaliana [Chen 2012]
- SLD2 (isoform); Arabidopsis thaliana [Chen 2012]
- sphingoid long-chain base DELTA8 desaturase; Arabidopsis thaliana [Chen 2012]
- sphingolipid DELTA8-desaturase; Candida albicans [Oura 2008]

References:
[Sperling 2001] Sperling, P.; Libisch, B.; Zahringer, U.; Napier, J.A.; Heinz, E. Functional identification of a DELTA8-sphingolipid desaturase from Borago officinalis (2001), Arch. Biochem. Biophys., 388, 293-298.
[Libisch 2000] Libisch, B.; Michaelson, L.V.; Lewis, M.J.; Shewry, P.R.; Napier, J.A. Chimeras of DELTA6-fatty acid and DELTA8-sphingolipid desaturases (2000), Biochem. Biophys. Res. Commun., 279, 779-785.
[Sperling 2000] Sperling, P.; Blume, A.; Zahringer, U.; Heinz, E. Further characterization of DELTA8-sphingolipid desaturases from higher plants (2000), Biochem. Soc. Trans., 28, 638-641.
[Beckmann Christop 2002] Beckmann Christop, B.C.; Rattke Janin, R.J.; Oldham Neil, O.N.; Sperling Petr, S.P.; Heinz Erns, H.E.; Boland Wilhel, B.W. Characterization of a DELTA8-sphingolipid desaturase from higher plants: a stereochemical and mechanistic study on the origin of E,Z isomers (2002), Angew. Chem. Int. Ed. Engl., 41, 2298-2300.
[Ryan 2007] Ryan, P.R.; Liu, Q.; Sperling, P.; Dong, B.; Franke, S.; Delhaize, E. A higher plant DELTA8 sphingolipid desaturase with a preference for (Z)-isomer formation confers aluminum tolerance to yeast and plants (2007), Plant Physiol., 144, 1968-1977.
[Oura 2008] Oura, T.; Kajiwara, S. Disruption of the sphingolipid DELTA8-desaturase gene causes a delay in morphological changes in Candida albicans (2008), Microbiology, 154, 3795-3803.
[Habel 2010] Habel, A.; Sperling, P.; Bartram, S.; Heinz, E.; Boland, W. Conformational studies on the DELTA8(E,Z)-sphingolipid desaturase from Helianthus annuus with chiral fluoropalmitic acids as mechanistic probes (2010), J. Org. Chem., 75, 4975-4982.
[Li 2011] Li, S.F.; Song, L.Y.; Zhang, G.J.; Yin, W.B.; Chen, Y.H.; Wang, R.R.; Hu, Z.M. Newly identified essential amino acid residues affecting DELTA8-sphingolipid desaturase activity revealed by site-directed mutagenesis (2011), Biochem. Biophys. Res. Commun., 416, 165-171.
[Song 2014] Song, L.; Zhang, Y.; Li, S.; Hu, J.; Yin, W.; Chen, Y.; Hao, S.; Wang, B.; Wang, R.; Hu, Z. Identification of the substrate recognition region in the DELTA6-fatty acid and DELTA8-sphingolipid desaturase by fusion mutagenesis (2014), Planta, 239, 753-763.
[Li 2014a] Li, S.; Zhang, G.; Yuan, Y.; Wang, C.; Gao, W.; Deng, C.; Lu, L.; Hu, Z. Three homologous genes encoding functional DELTA8-sphingolipid desaturase in Populus tomentosa (2014), Genes Genomics, 36, 293-301.
[Chen 2012] Chen, M.; Markham, J.; Cahoon, E. Sphingolipid DELTA8 unsaturation is important for glucosylceramide biosynthesis and low-temperature performance in Arabidopsis (2012), Plant J., 69, 769-781.
[Garcia-Maroto 2007] Garcia-Maroto, F.; Garrido-Cardenas, J.A.; Michaelson, L.V.; Napier, J.A.; Alonso, D.L. Cloning and molecular characterisation of a DELTA8-sphingolipid-desaturase from Nicotiana tabacum closely related to DELTA6-acyl-desaturases (2007), Plant Mol. Biol., 64, 241-250.
[Li 2014b] Li, S.; Zhang, G.; Yuan, Y.; Wang, C.; Gao, W.; Deng, C.; Lu, L.; Hu, Z. Three homologous genes encoding functional DELTA8-sphingolipid desaturase in Populus tomentosa (2014), Genes Genomics, 36, 293-301 .
[Li 2016] Li, S.F.; Zhang, G.J.; Zhang, X.J.; Yuan, J.H.; Deng, C.L.; Hu, Z.M.; Gao, W.J. Genes encoding DELTA8-sphingolipid desaturase from various plants identification, biochemical functions, and evolution (2016), J. Plant Res., 129, 979-987 .